NUMBL: innate immunity interactions
Curated in InnateDB. Organism: Homo sapiens.

NUMBL physically interacts with TAB2 (physical interaction). two hybrid, PMID 18299187; pull down, PMID 18299187; anti tag coimmunoprecipitation, kidney cell line, PMID 18299187; two hybrid, PMID 21988832